Relations of Homo sapiens CDKL3 in HumanCyc, through Pathway Commons
The pairs below are inferred automatically from reactions and complexes. Any citations are for those, not for the pair itself.

CDKL3 catalyses a step that follows the step catalysed by OGA [PMID 11788610].